CDP-2-O-(3'-hydroxy)geranyl-3-O-geranyl-sn-glycerol (cpd15811) in ModelSEED biochemistry

formula C52H85N3O14P2, charge -2, mass 1037.0

Synonyms: CDP-2-O-(3’-hydroxy)geranyl-3-O-geranyl-sn-glycerol

BiGG 3hcdgggp

Formed in:
- CTP + H+ + 2-O-(3'-hydroxy)geranyl-3-O-geranyl-sn-glycerol <=> PPi + CDP-2-O-(3'-hydroxy)geranyl-3-O-geranyl-sn-glycerol (rxn10457)
Consumed in:
- Glycerol-3-phosphate + CDP-2-O-(3'-hydroxy)geranyl-3-O-geranyl-sn-glycerol <=> CMP + H+ + 2-O-(3'-hydroxy)geranyl-3-O-geranyl-sn-glycerol-1-phospho-3'-sn-glycerol phosphate (rxn10455)
- L-Serine + CDP-2-O-(3'-hydroxy)geranyl-3-O-geranyl-sn-glycerol <=> CMP + H+ + 2-O-(3'-hydroxy)geranyl-3-O-geranyl-sn-glyceroserine (rxn10459)
- L-Inositol + CDP-2-O-(3'-hydroxy)geranyl-3-O-geranyl-sn-glycerol <=> CMP + H+ + 2-O-(3'hydroxy)geranyl-3-O-geranyl-sn-glycero-1-phospho-myo-inositol (rxn10461)